MNXR191137: L-leucine transport in via sodium symport

Reaction: L-leucine [side 1] + Na(+) [side 1] = L-leucine [side 2] + Na(+) [side 2]
Mass and charge balanced. Transport between compartments.
Compounds:
- L-leucine (MNXM1106761; chebi:57427), C6H13NO2, charge 0, SMILES CC(C)C[C@H]([NH3+])C(=O)[O-]
- Na(+) (MNXM27; chebi:29101), Na, charge 1, SMILES [Na+]

The same reaction in each source database:
- BiGG LEUt4 (L-leucine transport in via sodium symport): L-Leucine [cytosol] + Sodium [cytosol] = L-Leucine [extracellular] + Sodium [extracellular]
- BiGG LEUt4rpp (L-leucine transport in via sodium symport): L-Leucine [cytosol] + Sodium [cytosol] = L-Leucine [periplasm] + Sodium [periplasm]
- BiGG LEUt_h (Amino acid transporter (Leu-L), chloroplast): L-Leucine [cytosol] + Sodium [cytosol] = L-Leucine [chloroplast] + Sodium [chloroplast]
- BiGG LEUt_m (Amino acid transporter (Leu-L), mitochondrial): L-Leucine [cytosol] + Sodium [cytosol] = L-Leucine [mitochondrion] + Sodium [mitochondrion]
- MetaCyc TRANS-RXN-126B (L-leucine:Na+ symport): Na+ [outside] + L-leucine [outside] <=> Na+ [inside] + L-leucine [inside]
- Rhea 29263: L-leucine(in) + Na(+)(in) = L-leucine(out) + Na(+)(out)
- ModelSEED rxn05240 (L-leucine transport in via sodium symport; Branched-chain amino acid:Na+ symporter (Leucine); L-leucine:Na+ symport; LEUt4; TRANS-RXN-126B.cp): L-Leucine [outside] + Na+ [outside] = L-Leucine [inside] + Na+ [inside]
- ModelSEED rxn29053 (TRANS-RXN-126B.cp; Branched-chain amino acid:Na+ symporter (Leucine); L-leucine transport in via sodium symport; L-leucine:Na+ symport): L-Leucine [outside] + Na+ [outside] = L-Leucine [inside] + Na+ [inside]
- VMH LEUt4: Sodium [extracellular] + L-leucine [extracellular] => Sodium [cytosol] + L-leucine [cytosol]
- VMH LEUt4pp: Sodium [periplasm] + L-leucine [periplasm] => L-leucine [cytosol] + Sodium [cytosol]
